Left side:
- 3-oxo-(9Z,12Z,15Z)-octadecatrienoyl-CoA [3-oxo-(9Z,12Z,15Z)-octadecatrienoyl-CoA(4−)]: CHEBI:233842; formula C39H58N7O18P3S, charge -4; SMILES CC/C=C\C/C=C\C/C=C\CCCCCC(=O)CC(=O)SCCNC(=O)CCNC(=O)[C@H](O)C(C)(C)COP(=O)([O-])OP(=O)([O-])OC[C@H]1O[C@@H](n2cnc3c(N)ncnc32)[C@H](O)[C@@H]1OP(=O)([O-])[O-]
- CoA [coenzyme A(4−)]: CHEBI:57287; formula C21H32N7O16P3S, charge -4; SMILES CC(C)(COP(=O)([O-])OP(=O)([O-])OC[C@H]1O[C@@H](n2cnc3c(N)ncnc32)[C@H](O)[C@@H]1OP(=O)([O-])[O-])[C@@H](O)C(=O)NCCC(=O)NCCS
Right side:
- (7Z,10Z,13Z)-hexadecatrienoyl-CoA [(7Z,10Z,13Z)-hexadecatrienoyl-CoA(4−)]: CHEBI:177091; formula C37H56N7O17P3S, charge -4; SMILES CC/C=C\C/C=C\C/C=C\CCCCCC(=O)SCCNC(=O)CCNC(=O)[C@H](O)C(C)(C)COP(=O)([O-])OP(=O)([O-])OC[C@H]1O[C@@H](n2cnc3c(N)ncnc32)[C@H](O)[C@@H]1OP(=O)([O-])[O-]
- acetyl-CoA [acetyl-CoA(4−)]: CHEBI:57288; formula C23H34N7O17P3S, charge -4; SMILES CC(=O)SCCNC(=O)CCNC(=O)[C@H](O)C(C)(C)COP(=O)([O-])OP(=O)([O-])OC[C@H]1O[C@@H](n2cnc3c(N)ncnc32)[C@H](O)[C@@H]1OP(=O)([O-])[O-]
Reaction SMILES (left to right): CC/C=C\C/C=C\C/C=C\CCCCCC(=O)CC(=O)SCCNC(=O)CCNC(=O)[C@H](O)C(C)(C)COP(=O)([O-])OP(=O)([O-])OC[C@H]1O[C@@H](N2C=NC3=C2N=CN=C3N)[C@H](O)[C@@H]1OP(=O)([O-])[O-].CC(C)(COP(=O)([O-])OP(=O)([O-])OC[C@H]1O[C@@H](N2C=NC3=C2N=CN=C3N)[C@H](O)[C@@H]1OP(=O)([O-])[O-])[C@@H](O)C(=O)NCCC(=O)NCCS>>CC/C=C\C/C=C\C/C=C\CCCCCC(=O)SCCNC(=O)CCNC(=O)[C@H](O)C(C)(C)COP(=O)([O-])OP(=O)([O-])OC[C@H]1O[C@@H](N2C=NC3=C2N=CN=C3N)[C@H](O)[C@@H]1OP(=O)([O-])[O-].CC(=O)SCCNC(=O)CCNC(=O)[C@H](O)C(C)(C)COP(=O)([O-])OP(=O)([O-])OC[C@H]1O[C@@H](N2C=NC3=C2N=CN=C3N)[C@H](O)[C@@H]1OP(=O)([O-])[O-]
Status: preliminary, chemically balanced.

Enzymes curated in Swiss-Prot (6 proteins, 6 organisms):
- Bos taurus (Bovine): HADHB, Trifunctional enzyme subunit beta, mitochondrial (O46629; physiological direction left-to-right; by similarity)
- Homo sapiens (Human): HADHB, Trifunctional enzyme subunit beta, mitochondrial (P55084; physiological direction left-to-right; curator inference; PMID:1550553, PMID:38372965)
- Macaca fascicularis (Crab-eating macaque) (Cynomolgus monkey): HADHB, Trifunctional enzyme subunit beta, mitochondrial (Q8HXX4; physiological direction left-to-right; by similarity)
- Mus musculus (Mouse): Hadhb, Trifunctional enzyme subunit beta, mitochondrial (Q99JY0; physiological direction left-to-right; by similarity)
- Pan troglodytes (Chimpanzee): HADHB, Trifunctional enzyme subunit beta, mitochondrial (Q5R1W7; physiological direction left-to-right; by similarity)
- Rattus norvegicus (Rat): Hadhb, Trifunctional enzyme subunit beta, mitochondrial (Q60587; physiological direction left-to-right; by similarity)

Literature: PMID:26474213

These participants make up RHEA:84695: 3-oxo-(9Z,12Z,15Z)-octadecatrienoyl-CoA + CoA = (7Z,10Z,13Z)-hexadecatrienoyl-CoA + acetyl-CoA
Gene Ontology function: GO:0003988 acetyl-CoA C-acyltransferase activity
Comment: Inferred from experimental evidence in parent RHEA:78899.
Specific form of: a long-chain fatty acyl-CoA + acetyl-CoA = a long-chain 3-oxo-fatty acyl-CoA + CoA (RHEA:78899)
